Neuronal action potential propagation enabled by depdc5 Drer
Organism: Danio rerio
Type: Gene Ontology causal activity model

Activities:
1. activity of depdc5 [mutant phenotype: PMID 34747399]
   is causally upstream of or within neuronal action potential propagation [mutant phenotype: PMID 34747399]

2. activity of depdc5 [mutant phenotype: PMID 34747399]
   is causally upstream of or within thigmotaxis [mutant phenotype: PMID 34747399]
Other statements:
- depdc5
- molecular_function
- neuronal action potential propagation
- thigmotaxis

Gene products: depdc5